Choline degradation in Streptococcus intermedius (strain ATCC 27335 / DSM 20573 / CCUG 32759 / CIP 103248 / JCM 12996 / LMG 17840 / NCTC 11324 / SK54 / 1877)

Class: Amine and polyamine metabolism

Member: Bacterial microcompartment shell protein CutR, gene cutR, UniProt A0A0E2IV13
  Location: Bacterial microcompartment
  Function: A minor shell protein of the choline degradation-specific bacterial microcompartment (BMC). Proteins such as this one with circularly permuted BMC domains may play a key role in conferring heterogeneity and flexibility in this BMC.
  Evidence for the pathway: curator inference (PMID:32885887)
